Porphyrin and chlorophyll metabolism in an organism that the file does not name
Subsystem of OptFlux repository model iLB1027, a genome-scale metabolic model of an organism that the file does not name. It holds 18 reactions and 22 genes.
The model file names no subsystems; reactions are grouped by the subsystem or pathway that their identifiers have in BiGG, VMH, KEGG or MetaCyc, so a group may be only a fragment of its pathway.

1. 15,16-dihydrobiliverdin:ferredoxin oxidoreductase
   2 H+ + 2 Ferredoxin (reduced) [2Fe-2S] + Biliverdin => 2 Ferredoxin (oxidized) [2Fe-2S] + 15,16-Dihydrobiliverdin  (chloroplast)
   Genes: G_303606 or G_309738

2. Phycoerythrobilin:ferredoxin oxidoreductase
   2 H+ + 2 Ferredoxin (reduced) [2Fe-2S] + 15,16-Dihydrobiliverdin => (3Z)-Phycoerythrobilin + 2 Ferredoxin (oxidized) [2Fe-2S]  (chloroplast)
   Genes: G_305916

3. ferrochelatase, EC 4.99.1.1
   Protoporphyrin + Fe2+ => Heme + 2 H+  (chloroplast)
   Genes: G_309939

4. Ferrocytochrome oxygenase, EC 1.14.99.3
   2 H+ + 3 FADH2, reduced + 3 Oxygen + Heme => 3 FAD, oxidized + Carbon monoxide + Fe2+ + Biliverdin + 3 H2O  (cytoplasm)
   Genes: ((G_301839 and G_302878) or (G_304048 and G_302878)) or (G_311428 and G_302878)

5. glutamate-1-semialdehyde aminotransferase, EC 5.4.3.8
   5-Amino-4-oxopentanoate <=> L-Glutamate 1-semialdehyde  (chloroplast)
   Genes: G_304204

6. S-adenosyl-L-methionine:Mg-protoporphyrin IX methyltransferase
   S-Adenosyl-L-homocysteine + Magnesium protoporphyrin monomethyl ester <=> S-Adenosyl-L-methionine + Magnesium protoporphyrin  (chloroplast)
   Genes: G_309764

7. Mg-protoporphyrin IX magnesium-lyase, EC 6.6.1.1
   Magnesium cation + H2O + Protoporphyrin + ATP => 3 H+ + ADP + Magnesium protoporphyrin + Phosphate  (chloroplast)
   Genes: (G_300180 and G_303288) and G_307427

8. porphobilinogen synthase, EC 4.2.1.24
   2 5-Amino-4-oxopentanoate => H+ + 2 H2O + Porphobilinogen  (chloroplast)
   Genes: G_307533

9. porphobilinogen deaminase, EC 2.5.1.61, 4.3.1.8
   4 NH4+ + Hydroxymethylbilane <=> H2O + 4 Porphobilinogen  (chloroplast)
   Genes: G_307872

10. heme a synthase (mitochondria)
   Heme O + H2O + 2 NADP+ => Heme A + 2 NADPH + 2 H+  (mitochondrion)
   Genes: G_306407

11. Magnesium-protoporphyrin-IX 13-monomethyl ester,NADPH:oxygen oxidoreductase
   3 H+ + 3 Oxygen + 3 NADPH + Magnesium protoporphyrin monomethyl ester => 5 H2O + Divinylprotochlorophyllide + 3 NADP+  (chloroplast)

12. Divinylprotochlorophyllide vinyl-reductase
   H+ + Divinylprotochlorophyllide + NADPH <=> Protochlorophyllide a + NADP+  (chloroplast)
   Genes: G_303130

13. Protochlorophyllide oxidoreductase (light-dependent)
   Photon + H+ + Protochlorophyllide a + NADPH => chlorophyllide_a + NADP+  (chloroplast)
   Genes: ((G_311924 or G_308910) or G_306282) or G_311738

14. divinyl chlorophyllide vinyl-reductase, EC 1.3.1.75
   chlorophyllide_a + NADP+ <=> H+ + Divinyl chlorophyllide a + NADPH  (chloroplast)
   Genes: G_303130

15. Chlorophyll A synthase
   chlorophyllide_a + Phytyl diphosphate => Chlorophyll a + Diphosphate  (chloroplast)
   Genes: G_301961

16. Chlorophyll C1 synthase
   Photon + Protochlorophyllide a + NADP+ => H+ + Chlorophyll c1 + NADPH  (chloroplast)

17. Chlorophyll C2 synthase
   Photon + Divinylprotochlorophyllide + NADP+ => Chlorophyll c2 + H+ + NADPH  (chloroplast)

18. Divinylprotochlorophyllide oxidoreductase (light-dependent)
   Photon + H+ + Divinylprotochlorophyllide + NADPH => Divinyl chlorophyllide a + NADP+  (chloroplast)
   Genes: ((G_311924 or G_308910) or G_306282) or G_311738